A KEGG ortholog group

Pathways:
* ABC transporters (map02010)

Functional classification:
* KEGG Orthology (KO) > Brite Hierarchies > Protein families: signaling and cellular processes > Transporters
* Transporters > ABC transporters, prokaryotic type > Saccharide, polyol, and lipid transporters > Ribose transporter

This ortholog is ribose transport system permease protein.
KEGG ortholog K10440
Symbol: rbsC

Genes in model organisms:
* Escherichia coli K-12 MG1655: rbsC
* Bacillus subtilis subsp. subtilis 168: rbsC
* Pseudomonas aeruginosa PAO1: rbsC

Cross-references:
* COG: COG1172
* TC: 3.A.1.2

References:
* Woodson K and Devine KM. Analysis of a ribose transport operon from Bacillus subtilis. Microbiology 140 ( Pt 8):1829-38 (1994) PMID:7921236
* Bell AW et al. The nucleotide sequences of the rbsD, rbsA, and rbsC genes of Escherichia coli K12. J Biol Chem 261:7652-8 (1986) PMID:3011793
* Stewart JB and Hermodson MA. Topology of RbsC, the membrane component of the Escherichia coli ribose transporter. J Bacteriol 185:5234-9 (2003) doi:10.1128/JB.185.17.5234-5239.2003
